(2S,3S,5S,7S)-3,7-dihydroxy-2,5,8,8-tetramethylnonanoyl-[ACP domain within AprG PKS] (cpd48452) in ModelSEED biochemistry

formula C24H45N2O10PRS, charge -2; SMILES *[NH2+][C@@H](COP(=O)([O-])OCC(C)(C)[C@@H](O)C(=O)NCCC(=O)NCCSC(=O)[C@@H](C)[C@@H](O)C[C@H](C)C[C@H](O)C(C)(C)C)C(*)=O

MetaCyc 3-7-DiOH-2-5-8-8-TetraMe-nonanoyl-AprG

Formed in:
- 2 NADPH + S-Adenosyl-L-methionine + 2 H+ + Malonyl-CoA + (5S)-5-hydroxy-3,6,6-trimethylhept-2-enoyl-[AprC acyl-carrier protein] + a holo ACP domain within [AprG PKS] <=> 2 NADP + CoA + CO2 + S-Adenosyl-homocysteine + (2S,3S,5S,7S)-3,7-dihydroxy-2,5,8,8-tetramethylnonanoyl-[ACP domain within AprG PKS] + a holo [AprC acyl-carrier protein] (rxn57637)
Consumed in:
- (2S,3S,5S,7S)-3,7-dihydroxy-2,5,8,8-tetramethylnonanoyl-[ACP domain within AprG PKS] + L-cysteinyl-[non-ribosomal peptide synthase AprH] <=> H2O + H+ + a holo ACP domain within [AprG PKS] + aparatoxin intermediate-[non-ribosomal peptide synthase AprH] (rxn58195)